Organism: Mycobacterium sp. (strain JLS)

Sub-pathway: CoA from (R)-pantothenate
Step 1 of 5: Pantothenate kinase, gene coaA (Mjls_4364), UniProt A3Q4Q8, EC 2.7.1.33
  (R)-pantothenate + ATP = (R)-4'-phosphopantothenate + ADP + H(+) [RHEA:16373]
  Location: Cytoplasm
  Evidence for the pathway: by sequence model
Step 1 of 5: Type III pantothenate kinase, gene coaX (Mjls_5146), UniProt A3Q6Y3, EC 2.7.1.33
  (R)-pantothenate + ATP = (R)-4'-phosphopantothenate + ADP + H(+) [RHEA:16373]
  Cofactors: NH4(+), K(+)
  Location: Cytoplasm
  Evidence for the pathway: by sequence model
Step 4 of 5: Phosphopantetheine adenylyltransferase, gene coaD (Mjls_1925), UniProt A3PXT6, EC 2.7.7.3
  (R)-4'-phosphopantetheine + ATP + H(+) = 3'-dephospho-CoA + diphosphate [RHEA:19801]
  Cofactors: Mg(2+)
  Location: Cytoplasm
  Evidence for the pathway: by sequence model

Pathway: coenzyme A biosynthesis (cofactor biosynthesis) in Mycobacterium sp. (strain JLS).
